Olfr971 (MGI:MGI:3030805)
GO-CAM causal activity model. Organism: Mus musculus.

Annotated activities:
- Or8g2b acts causally upstream of or within sensory perception of smell [PMID 14611657]
- Or8g2b acts causally upstream of or within G protein-coupled receptor signaling pathway [PMID 14611657]
- Or8g2b has olfactory receptor activity [PMID 14611657]
Other statements:
- Or8g2b (located in membrane) [PMID 14611657]